Organism: Homo sapiens

Ligands in cell-cell communication lists:
PKD1 (Polycystin-1): listed by NicheNet v1; predicted

Receptor: CNGA4
Protein name: Cyclic nucleotide-gated channel alpha-4